Molybdopterin biosynthesis in Roseiflexus castenholzii (strain DSM 13941 / HLO8)

Class: Cofactor biosynthesis

Member: Cyclic pyranopterin monophosphate synthase, gene moaC (Rcas_3870), UniProt A7NQR0, EC 4.6.1.17
  (8S)-3',8-cyclo-7,8-dihydroguanosine 5'-triphosphate = cyclic pyranopterin phosphate + diphosphate [RHEA:49580]
  Function: Catalyzes the conversion of (8S)-3',8-cyclo-7,8-dihydroguanosine 5'-triphosphate to cyclic pyranopterin monophosphate (cPMP).
  Evidence for the pathway: by sequence model
